Reaction: diphosphate (MNXM11) + AMP (MNXM728294) + 4-nonyl-3-octyl-oxetan-2-one (MNXM818415) = ATP (MNXM3) + (2R,3S)-2-octyl-3-hydroxydodecanoate (MNXM818412)
Mass and charge balanced.
Compounds:
- diphosphate (MNXM11; chebi:33019), HO7P2, charge -3, SMILES [H]OP(=O)([O-])OP(=O)([O-])[O-]
- AMP (MNXM728294; chebi:456215), C10H12N5O7P, charge -2, SMILES NC1=NC=NC2=C1N=CN2[C@@H]1O[C@H](COP(=O)([O-])[O-])[C@@H](O)[C@H]1O
- 4-nonyl-3-octyl-oxetan-2-one (MNXM818415; metacycM:CPD-19869), C20H38O2, charge 0, SMILES CCCCCCCCCC1OC(=O)C1CCCCCCCC
- ATP (MNXM3; chebi:30616), C10H12N5O13P3, charge -4, SMILES NC1=NC=NC2=C1N=CN2[C@@H]1O[C@H](COP(=O)([O-])OP(=O)([O-])OP(=O)([O-])[O-])[C@@H](O)[C@H]1O
- (2R,3S)-2-octyl-3-hydroxydodecanoate (MNXM818412; metacycM:CPD-19863), C20H39O3, charge -1, SMILES CCCCCCCCC[C@H](O)[C@@H](CCCCCCCC)C(=O)[O-]

The same reaction in each source database:
- MetaCyc: (2R,3S)-2-octyl-3-hydroxydodecanoate + ATP => 4-nonyl-3-octyl-oxetan-2-one + AMP + diphosphate
- ModelSEED: ATP + (2R,3S)-2-octyl-3-hydroxydodecanoate = PPi + AMP + H+ + 4-nonyl-3-octyl-oxetan-2-one

Names: olefin beta-lactone synthetase
EC numbers: 6.1.3.1 (olefin beta-lactone synthetase)
Source identifiers: MetaCyc RXN-18573, ModelSEED rxn47898
MetaNetX MNXR187700
